The JAK/STAT pathway by epigallocatechin-3-gallate (EGCG)
EGCG Mediated Targeting of Deregulated Signaling Pathways and Non-Coding RNAs in Different Cancers: Focus on JAK/STAT, Wnt/β-Catenin, TGF/SMAD, NOTCH, SHH/GLI, and TRAIL Mediated Signaling Pathways. Ammad Ahmad Farooqi, et al. Cancers (Basel). 2020 Apr;12(4):951. PMC7226503, Figure 1

Regulation of the JAK/STAT pathway by epigallocatechin-3-gallate (EGCG). (A,B) Janus kinase (JAK) mediated phosphorylation of STAT proteins promoted their accumulation in nucleus to regulate expression of a plethora of genes. (C–E) EGCG showcased remarkable ability to shut down the JAK/STAT pathway by inhibition of Janus kinase 1 (JAK1), Janus kinase 2 (JAK2), signal transducer and activator of transcription 1 (STAT1), signal transducer and activator of transcription 3 (STAT3). EGCG also activated negative regulators of STAT-driven signaling. Activation of Src homology 2 domain-containing tyrosine phosphatase-1 (SHP-2) was effective in inhibition of JAK/STAT signaling. Different oncogenes particularly, inducible nitric oxide synthase (iNOS), intercellular adhesion molecule-1 (ICAM-1), and indoleamine 2,3-dioxygenase have been shown to be under direct control of STAT signaling. (F,G) Vascular endothelial growth factor vascular endothelial growth factor receptor (VEGF/VEGFR) signaling is also regulated by EGCG. EGCG interacted with VEGF. Additionally, EGCG inhibited phosphorylation of VEGFR.

Text mining of the figure suggests these Homo sapiens genes: FLT1, FLT4, KDR, JAK3, JAK1, JAK2, TYK2, STAT1, STAT5A, STAT6, STAT2, STAT3, STAT4, STAT5B, PTPN11
